EC 3.4.22.56: caspase-3 (BRENDA) (part 2 of 13)
Reaction: strict requirement for an Asp residue at positions P1 and P4. It has a preferred cleavage sequence of Asp-Xaa-Xaa-Asp-/- with a hydrophobic amino-acid residue at P2 and a hydrophilic amino-acid residue at P3, although Val or Ala are also accepted at this position

Protein (continued):
- further papers [Chang 2010, Chopra 2010, Bagchi 2010, Chok 2010, Fujikawa 2010, Botia 2010, Glazer 2010, Fan 2010, Wang 2010a, Jiang 2011, Luo 2010, Wu 2011, Chen 2011, Edelmann 2011, Wang 2010b, Du 2012, Vickers 2014, Talebizadeh 2015, Lee 2014, Kuboki 2015, Liu 2013, Wu 2014, Li 2014, Katao 2014, Vickers 2013]
- further papers [Yun 2014, Samiulla 2012, Van Kersavond 2019]
- Balb/c mice; Mus musculus, Mus musculus BALB/c [Harikumar 2009]
- C57B1/6; Mus musculus, Mus musculus C57/BL6 [Burkhardt 2006]
- C57BL, wild type and p53KO mice; Mus musculus [Yi 2009]
- C57BL/6 mice; Mus musculus, Mus musculus C57BL/6 [Johnke 2009]
- HL-1 mice; Mus musculus, Mus musculus HL-1 [Andersen 2009]
- commercial preparation, recombinant full-length enzyme expressed in Escherichia coli; Homo sapiens [Okun 2006]
- cultivar Pampeana INTA; Solanum tuberosum [Fernandez 2015]
- expression in MCF-7 human breast cancer cell; Rattus norvegicus [Faraglia 2005]
- female Spargue-Dawley rats; Rattus norvegicus [Jiang 2009]
- gene CASP3; Homo sapiens [Chen 2009a]
- male Wistar rats; Rattus norvegicus [Danielisova 2009, Amantini 2008, Teschendorf 2008]
- nonobese diabetic female BALB/c mice; Mus musculus [Calafat 2009]
- recombinant catalytic domain of enzyme; Homo sapiens [Chen 2006]
- recombinant enzyme; Homo sapiens [Han 2005, Goode 2005]
- recombinant enzyme expressed in Escherichia coli; Homo sapiens [Erhadt 1997, Marissen 1998, Smith 2000]
- A0A2I4K7Z9; Macrobrachium nipponense [Sun 2017]
- C6ZH48; Larimichthys crocea [Li 2011]
- CAPN3 (P20807); Homo sapiens [Smart 2017]
- CASP3 (P42574); Homo sapiens [Fernandes-Alnemri 1996, Fernandes-Alnemri 1994, Tewari 1995, Lee 2000, Goldberg 1996, Fang 2009, Nakatsumi 2010, Eda 2019, Sandhu 2017, Lin 2017, Tavari 2016, Perez-Lopez 2016]
- CASP3 (P42574) (recombinant enzyme); Homo sapiens [Ganesan 2006a, Fang 2006]
- Casp3 (P55213); Rattus norvegicus [Flaws 1995, Ni 1997]
- casp3 (P55866); Xenopus laevis [Yaoita 1997]
- Casp3 (P70677); Mus musculus, Mus musculus C3H/An [van de Craen 1997, Mukasa 1997, Dick 2015]
- CASP3 (Q8MKI5); Canis lupus familiaris [Sano 2004]
- K1QSW8; Crassostrea gigas [Xu 2016]
- O93417; Gallus gallus [Johnson 2000]

Reaction and mechanism:
- strict requirement for an Asp residue at positions P1 and P4. It has a preferred cleavage sequence of Asp-Xaa-Xaa-Asp-/- with a hydrophobic amino-acid residue at P2 and a hydrophilic amino-acid residue at P3, although Val or Ala are also accepted at this position (hydrophobic S5 site, where the side-chains of F250 and F252 interact with substrate. Kinetic importance of P5 site); Homo sapiens [Fang 2006]

Natural substrates and products:
- N-methyl-D-aspartate induces the activation of caspase-3 and the caspase-3-dependent apoptotic pathway, the activation is prevented by the autocamtide-2-related inhibitory peptide, overview. Blockade of calcium/calmodulin-dependent protein kinase II-alpha activity prevents N-methyl-D-aspartate-induced caspase-3 activation and provides significant neuroprotection against N-methyl-D-aspartate-induced ganglion cell loss in a retina toxicity model; Rattus norvegicus [Goebel 2009]
- T-cells show activated caspase-3 with the preservation of photoreceptors; Rattus norvegicus [Camelo 2009]
- TRAIL and TRAIL death receptors form a complex, which transmits an apoptotic signal via the Fas associated death domain leading to activation of caspase-8 or other initiator caspases, which in turn activate downstream caspases, such as caspase-3, 9, 6 and 7, that cause cell death, overview; Homo sapiens [Dharmapatni 2009]
- activated caspase-3 in irradiation-induced microglia death. This age-dependent irradiation-induced loss of microglia likely affects both the response to irradiation and further brain development, overview; Rattus norvegicus [Kalm 2009]
- activation of caspase-3, an executioner caspase, plays a key role in the apoptotic cascade; Rattus norvegicus [Teschendorf 2008]
- active caspase-3 is involved in apoptosis in epithelial cells of the intestine; Homo sapiens [Epple 2009]
- apoptosis is a result of a complex network of signaling pathways initiating from both inside and outside the cell, culminating in the activation of caspases, cyteine aspartate proteases, that execute the final stages of cell death; Cricetulus griseus [Dorai 2009]
- apoptosis is triggered through intrinsic mitochondrial pathway by caspase 3-activation involving mitochondrial membrane potential damage and reactive oxygen species production; Mus musculus [Bhutia 2009]
- azinomycin epoxide leads to activation and apoptosis in THP-1 cells in a p53-independent manner; Homo sapiens [Casely-Hayford 2009]
- caspase 3 acts as executioner proteases causing proteolysis of key proteins leading to DNA fragmentation and apoptosis; Homo sapiens [McGonigal 2008]
- caspase family proteases are key proteins in apoptotic signaling pathways, which are activated in both the death receptor-mediated and the mitochondria-mediated apoptosis pathways; Homo sapiens [Chen 2009a]
- caspase-3 activation results in apoptosis, ischemic/reperfusion in brain leads to increased release of cytochrome c from mitochondria and activation of caspase-3, ischemic preconditioning and ischemic tolerance can diminish the activation of caspase-3, regulation, overview; Homo sapiens [Du 2009]
- caspase-3 activity is involved in cell death, e.g. induced by simulated ischemia and reperfusion with pH playing an important role, overview; Mus musculus, Mus musculus HL-1 [Andersen 2009]
- caspase-3 has a downstream effector function in apoptosis; Homo sapiens [Jeong 2009]
- caspase-3 is activated by the death receptor pathway leading to apoptosis. Human herpesvirus HHV-6A-induced apoptosis is associated with activation of caspase-8, caspase-9, and caspase-3, suggesting the involvement of death receptor and mitochondrial signaling pathways, overview. HHV-6 differentially influences the functions of naive T cells and different subsets of memory CD4+ and CD8+ T cells, which in part may be due to differential susceptibility to HHV-6A-induced apoptosis, overview; Homo sapiens [Gupta 2009]
- caspase-3 is activated during apoptosis, overexpression of bovine growth hormone has antiapoptotic effects in several cell lines, including human colonic adenocarcinoma cells, and in colonic mucosa reducing the activation of caspase-3, molecular mechanisms and regulation, overview; Mus musculus [Bogazzi 2009]
- caspase-3 is an effector caspase lying downstream from both intrinsic apoptotic pathway mediators and extrinsic apoptotic pathway mediators; Mus musculus, Mus musculus C57BL/6 [Johnke 2009]
- caspase-3 is an effector caspase. The intrinsic death pathway involves mitochondrial release of cytochrome c, which interacts with Apaf-1 and dATP to promote procaspase-9 autoactivation, which in turn activates downstream effectors such as caspase-3, -6, and -7. Increased caspase-3 activation is involved in apoptosis, inhibition of caspase-8 impairs Leptospira interrogans-induced caspase-3 and -6 activation, as well as PARP and lamin A/C cleavage and apoptosis, overview. Leptospira interrogans-induced apoptosis in macrophages is mediated by caspase-3 and -6 activation through a FADDcaspase-8-dependent pathway, independently of mitochondrial cytochrome ccaspase-9-dependent signaling. Caspase-3 is required for the activation of caspase-6 and seems to be involved in caspase-9 activation through a feedback amplification loop. Regulation, overview; Mus musculus, Homo sapiens [Jin 2009]
- caspase-3 is involved in apoptosis; Mus musculus, Homo sapiens [Jen 2009, Azuma 2009, Stegh 2008]
- caspase-3 is involved in apoptosis in myeloid leukemia cells, Bcl-2 family proteins are the central regulators of caspases activation, overview; Homo sapiens [Park 2008]
- caspase-3 is involved in apoptosis in thymocytes, enzyme inhibition increases cell survival, regulation, overview; Rattus norvegicus [Amantini 2008]
- caspase-3 is involved in apoptosis. Follistatin-like 1, FSTL1, induces apoptosis in cancer cells and leads to activation of caspase-3 when transfected to ovarian or endometrial cancer or healthy cells, regulation, overview; Homo sapiens [Chan 2009]
- caspase-3 is involved in glutamate-induced neuronal cell death, overview; Rattus norvegicus [Shimmyo 2008]
- caspase-3 is involved in the ischemic brain injury during experimental stroke. In vitro nitric oxide regulates calpain and caspase-3 activation, and in vivo neuronal nitric oxide synthase, calpain and caspase-3 participate in the ischemic brain injury, inhibition of the neuronal nitric oxide synthase by 7-nitroindazole leads to downregulation of caspase-3, mechanism, overview; Rattus norvegicus [Sun 2009]
- caspase-3 is ivolved in apoptosis; Homo sapiens [Li 2008]
- caspase-3 is one of the key executioners of apoptosis and responsible for the partial or total proteolytic cleavage of many proteins. Senescence-accelerated prone mice 8 and senescence-accelerated resistant mice 1 show a drop in age-related proteolytic activity of caspase-3, but the caspase-independent cell death, owing to high p53 and apoptosis-inducing factor levels, might be an alternative pathway of cell death in the aged brain; Mus musculus [Caballero 2009]
- caspase-3 is playing a central role in the execution of apoptosis, its activation induces Dox resistance, mechanism, overview; Homo sapiens [Azab 2009]
- caspase-3, an effector caspase, is involved in MDA-MB-231 apoptotic cell death, overview. Caspase-3 is activated when procaspase-3 is cleaved subsequently from the recruitment of Fas associated protein with death domain, FADD, to the death-effector domain site of procaspase-8 during the oligomerization of death receptor and its ligand; Homo sapiens [Cheah 2009]
- caspase-3, convergent with a variety of death signals, plays a key role in the induction of apoptosis; Homo sapiens [Chen 2009b]
- caspases are a family of cysteine aspartic acid-specific proteases playing an important role in apoptotic processes in mammalian cells. Among them, caspase-3 is an essential protease that degrades other protein substrates inside the cells at an early stage of apoptosis; Mus musculus [Bae 2009]
- caspases are key effectors in the processes of apoptosis and inflammation, executioner caspases selectively hydrolyze cellular proteins in the pathways leading to cell death; Homo sapiens [Fang 2009]
- characterization of 14 natural zebrafish caspase-3 substrates; Danio rerio [Valencia 2007]
- constitutive caspase-3 is one of the downstream effectors of TNF-alpha receptor-1 binding, that increases in parallel with the loss of CD28 in long-term T lymphocyte cultures, but this effect is blunted in the presence of the TNF-alpha inhibitors; Homo sapiens [Parish 2009]
- direct activation of procaspase-3 by caspase-9 and caspase-8 in type I cells, radiation-induced sensitization of hepatocytes to TNF-alpha-mediated apoptosis additionally requires changes upstream of caspase-8 activation, regulation of caspase-8 and apoptosis in hepatocytes, overview. Irradiation induces TNF-alpha-mediated activation of caspase-8, -9, and -3, and apoptosis in hepatocytes. Apoptosis induction is prevented by IkappaB antisense oligonucleotides mediated by suppression of caspases-9 and -3 activation but not of caspase-8 activation, overview; Rattus norvegicus [Guerleyen 2009]
- emodin induces apoptosis through caspase 3-dependent pathway in HK-2 cells; Homo sapiens [Wang 2007]

References:
[Fernandes-Alnemri 1996] Fernandes-Alnemri, T.; Armstrong, R.C.; Krebs, J.F.; Srinivasula, S.M.; Wang, L.; Bullrich, F.; Fritz, L.C.; Trapani, J.A.; Tomaselli, K.J.; Litwack, G.; Alnemri, E.S. In vitro activation of CPP32 and Mch3 by Mch4, a novel human apoptotic cysteine protease containing two FADD-like domains (1996), Proc. Natl. Acad. Sci. USA, 93, 7464-7469.
[van de Craen 1997] van de Craen, M.; Vandenabeele, P.; Declercq, W.; van den Brande, I.; van Loo, G.; Molemans, F.; Schotte, P.; van Criekinge, W.; Beyaert, R.; Fiers, W. Characterization of seven murine caspase family members (1997), FEBS Lett., 403, 61-69.
[Fernandes-Alnemri 1994] Fernandes-Alnemri, T.; Litwack, G.; Alnemri E.S. CPP32, a novel human apoptotic protein with homology to Caenorhabditis elegans cell death protein Ced-3 and mammalian interleukin-1 beta-converting enzyme (1994), J. Biol. Chem., 269, 30761-30764.
[Tewari 1995] Tewari, M.; Quan, L.T.; O'Rourke, K.; Desnoyers, S.; Zeng, Z.; Beidler, D.R.; Poirier, G.G.; Salvesen, G.S.; Dixit, V.M. Yama/CPP32 beta, a mammalian homolog of CED-3, is a CrmA-inhibitable protease that cleaves the death substrate poly(ADP-ribose) polymerase (1995), Cell, 81, 801-809.
[Lee 2000] Lee, D.; Long, S.A.; Adams, J.L.; Chan, G.; et al. Potent and selective nonpeptide inhibitors of caspases 3 and 7 inhibit apoptosis and maintain cell functionality (2000), J. Biol. Chem., 275, 16007-16014.
[Goldberg 1996] Goldberg, Y.P.; Nicholson, D.W.; Rasper, D.M.; Kalchman, M.A.; Koide, H.B.; et al. Cleavage of huntingtin by apopain, a proapoptotic cysteine protease, is modulated by the polyglutamine tract (1996), Nat. Genet., 13, 442-449.
[Mukasa 1997] Mukasa, T.; Urase, K.; Momoi, M.Y.; Kimura, I.; Momoi, T. Specific expression of CPP32 in sensory neurons of mouse embryos and activation of CPP32 in the apoptosis induced by a withdrawal of NGF (1997), Biochem. Biophys. Res. Commun., 231, 770-774.
[Flaws 1995] Flaws, J.A.; Kugu, K.; Trbovich, A.M.; Desanti, A.; Tilly, K.I.; Hirshfield, A.N.; Tilly, J.L. Interleukin-1 beta-converting enzyme-related proteases (IRPs) and mammalian cell death: dissociation of IRP-induced oligonucleosomal endonuclease activity from morphological apoptosis in granulosa cells of the ovarian follicle (1995), Endocrinology, 136, 5042-5053.
[Ni 1997] Ni, B.; Wu, X.; Du, Y.; Su, Y.; Hamilton-Byrd, E.; Rockey, P.K.; Rosteck, P.Jr.; Poirier, G.G.; Paul, S.M. Cloning and expression of a rat brain interleukin-1beta-converting enzyme (ICE)-related protease (IRP) and its possible role in apoptosis of cultured cerebellar granule neurons (1997), J. Neurosci., 17, 1561-1569.
[Yaoita 1997] Yaoita, Y.; Nakajima, K. Induction of apoptosis and CPP32 expression by thyroid hormone in a myoblastic cell line derived from tadpole tail (1997), J. Biol. Chem., 272, 5122-5127.
[Erhadt 1997] Erhadt, P.; Tomaselli, K.J.; Cooper, G.M. Identification of the MDM2 oncoprotein as a substrate for CPP32-like apoptotic proteases (1997), J. Biol. Chem., 272, 15049-15052.
[Marissen 1998] Marissen, W.E.; Lloyd, R.E. Eukaryotic translation initiation factor 4G is targeted for proteolytic cleavage by caspase 3 during inhibition of translation in apoptotic cells (1998), Mol. Cell. Biol., 18, 7565-7574.
[Smith 2000] Smith, L.; Chen, L.; Reyland, M.E.; DeVries, T.A.; Talanian, R.V.; Omura, S.; Smith, J.B. Activation of atypical protein kinase C zeta by caspase processing and degradation by the ubiquitin-proteasome system (2000), J. Biol. Chem., 275, 40620-40627.
[Johnson 2000] Johnson, A.L.; Bridgeham, J.T. Caspase-3 and -6 expression and enzyme activity in hen granulosa cell (2000), Biol. Reprod., 62, 589-598.
[Han 2005] Han, Y.; Giroux, A.; Colucci, J.; Bayly, C.I.; Mckay, D.J.; Roy, S.; Xanthoudakis, S.; Vaillancourt, J.; Rasper, D.M.; Tam, J.; Tawa, P.; Nicholson, D.W.; Zamboni, R.J. Novel pyrazinone mono-amides as potent and reversible caspase-3 inhibitors (2005), Bioorg. Med. Chem. Lett., 15, 1173-1180.
[Burkhardt 2006] Burkhardt, B.R.; Greene, S.R.; White, P.; Wong, R.K.; Brestelli, J.E.; Yang, J.; Robert, C.E.; Brusko, T.M.; Wasserfall, C.H.; Wu, J.; Atkinson, M.A.; Gao, Z.; Kaestner, K.H.; Wolf, B.A. PANDER-induced cell-death genetic networks in islets reveal central role for caspase-3 and cyclin-dependent kinase inhibitor 1A (p21) (2006), Gene, 369, 134-141.
[Okun 2006] Okun, I.; Malarchuk, S.; Dubrovskaya, E.; Khvat, A.; Tkachenko, S.; Kysil, V.; Ilyin, A.; Kravchenko, D.; Prossnitz, E.R.; Sklar, L.; Ivachtchenko, A. Screening for caspase-3 inhibitors: a new class of potent small-molecule inhibitors of caspase-3 (2006), J. Biomol. Screen., 11, 277-285.
[Faraglia 2005] Faraglia, B.; Bonsignore, A.; Scaldaferri, F.; Boninsegna, A.; Cittadini, A.; Mancuso, C.; Sgambato, A. Caspase-3 inhibits the growth of breast cancer cells independent of protease activity (2005), J. Cell. Physiol., 202, 478-482.
[Chen 2006] Chen, Y.H.; Zhang, Y.H.; Zhang, H.J.; Liu, D.Z.; Gu, M.; Li, J.Y.; Wu, F.; Zhu, X.Z.; Li, J.; Nan, F.J. Design, synthesis, and biological evaluation of isoquinoline-1,3,4-trione derivatives as potent caspase-3 inhibitors (2006), J. Med. Chem., 49, 1613-1623.
[Ganesan 2006a] Ganesan, R.; Mittl, P.R.; Jelakovic, S.; Gruetter, M.G. Extended substrate recognition in caspase-3 revealed by high resolution X-ray structure analysis (2006), J. Mol. Biol., 359, 1378-1388.
[Fang 2006] Fang, B.; Boross, P.I.; Tozser, J.; Weber, I.T. Structural and kinetic analysis of caspase-3 reveals role for S5 binding site in substrate recognition (2006), J. Mol. Biol., 360, 654-666.
[Sano 2004] Sano, J.; Oguma, K.; Kano, R.; Hasegawa, A. Characterization of canine caspase-3 (2004), J. Vet. Med. Sci., 66, 563-567.
[Goode 2005] Goode, D.R.; Sharma, A.K.; Hergenrother, P.J. Using peptidic inhibitors to systematically probe the S1 site of caspase-3 and caspase-7 (2005), Org. Lett., 7, 3529-3532.
[Valencia 2007] Valencia, C.A.; Bailey, C.; Liu, R. Novel zebrafish caspase-3 substrates (2007), Biochem. Biophys. Res. Commun., 361, 311-316.
[Wang 2007] Wang, C.; Wu, X.; Chen, M.; Duan, W.; Sun, L.; Yan, M.; Zhang, L. Emodin induces apoptosis through caspase 3-dependent pathway in HK-2 cells (2007), Toxicology, 231, 120-128.
[Andersen 2009] Andersen, A.D.; Poulsen, K.A.; Lambert, I.H.; Pedersen, S.F. HL-1 mouse cardiomyocyte injury and death after simulated ischemia and reperfusion: roles of pH, Ca2+-independent phospholipase A2, and Na+/H+ exchange (2009), Am. J. Physiol. Cell Physiol., 296, C1277-C1242.
[Johnke 2009] Johnke, R.M.; Smith, E.S.; Cariveau, M.J.; Evans, M.J.; Kilburn, J.M.; Bakken, N.T.; Nangami, G.N. Radioprotection of murine gastrointestinal epithelium by interleukin-1alpha involves down-regulation of the apoptotic response (2009), Anticancer Res., 28, 3601-3607.
[Cheah 2009] Cheah, Y.H.; Nordin, F.J.; Tee, T.T.; Azimahtol, H.L.; Abdullah, N.R.; Ismail, Z. Antiproliferative property and apoptotic effect of xanthorrhizol on MDA-MB-231 breast cancer cells (2009), Anticancer Res., 28, 3677-3689.
[Fang 2009] Fang, B.; Fu, G.; Agniswamy, J.; Harrison, R.W.; Weber, I.T. Caspase-3 binds diverse P4 residues in peptides as revealed by crystallography and structural modeling (2009), Apoptosis, 14, 741-752.
[McGonigal 2008] McGonigal, K.; Tanha, J.; Palazov, E.; Li, S.; Gueorguieva-Owens, D.; Pandey, S. Isolation and functional characterization of single domain antibody modulators of caspase-3 and apoptosis (2008), Appl. Biochem. Biotechnol., 157, 226-236.
[Yi 2009] Yi, J.Y.; Hirabayashi, Y.; Choi, Y.K.; Kodama, Y.; Kanno, J.; Han, J.H.; Inoue, T.; Yoon, B.I. Benzene activates caspase-4 and -12 at the transcription level, without an association with apoptosis, in mouse bone marrow cells lacking the p53 gene (2009), Arch. Toxicol., 83, 795-803.
[Dharmapatni 2009] Dharmapatni, A.A.; Smith, M.D.; Findlay, D.M.; Holding, C.A.; Evdokiou, A.; Ahern, M.J.; Weedon, H.; Chen, P.; Screaton, G.; Xu, X.N.; Haynes, D.R. Elevated expression of caspase-3 inhibitors, survivin and xIAP correlates with low levels of apoptosis in active rheumatoid synovium (2009), Arthritis Res. Ther., 11, R13.
[Calafat 2009] Calafat, M.; Larocca, L.; Roca, V.; Hauk, V.; Pregi, N.; Nesse, A.; Perez Leiros, C. Vasoactive intestinal peptide inhibits tumor necrosis factor-alpha-induced apoptotic events in acinar cells from non-obese diabetic mice submandibular glands (2009), Arthritis Res. Ther., 11, R53.
[Dorai 2009] Dorai, H.; Kyung, Y.S.; Ellis, D.; Kinney, C.; Lin, C.; Jan, D.; Moore, G.; Betenbaugh, M.J. Expression of anti-apoptosis genes alters lactate metabolism of chinese hamster ovary cells in culture (2009), Biotechnol. Bioeng., 103, 592-608.
[Goebel 2009] Goebel, D.J. Selective blockade of CaMKII-alpha inhibits NMDA-induced caspase-3-dependent cell death but does not arrest PARP-1 activation or loss of plasma membrane selectivity in rat retinal neurons (2009), Brain Res., 1256, 190-204.
[Azab 2009] Azab, S.S.; Salama, S.A.; Abdel-Naim, A.B.; Khalifa, A.E.; El-Demerdash, E.; Al-Hendy, A. 2-Methoxyestradiol and multidrug resistance: can 2-methoxyestradiol chemosensitize resistant breast cancer cells? (2009), Breast Cancer Res. Treat., 113, 9-19.
[Jiang 2009] Jiang, W.; Zhu, Z.; Thompson, H.J. Effects of physical activity and restricted energy intake on chemically induced mammary carcinogenesis (2009), Cancer Prev. Res. (Phila.), 2, 338-344.
[Chan 2009] Chan, Q.K.; Ngan, H.Y.; Ip, P.P.; Liu, V.W.; Xue, W.C.; Cheung, A.N. Tumor suppressor effect of follistatin-like 1 in ovarian and endometrial carcinogenesis: a differential expression and functional analysis (2009), Carcinogenesis, 30, 114-121.
[Danielisova 2009] Danielisova, V.; Gottlieb, M.; Nemethova, M.; Krav?ukova, P.; Domorakova, I.; Mechirova, E.; Burda, J. Bradykinin postconditioning protects pyramidal CA1 neurons against delayed neuronal death in rat hippocampus (2009), Cell. Mol. Neurobiol., 29, 871-878.
[Casely-Hayford 2009] Casely-Hayford, M.A.; Nicholas, S.A.; Sumbayev, V.V. Azinomycin epoxide induces activation of apoptosis signal-regulating kinase 1 (ASK1) and caspase 3 in a HIF-1alpha-independent manner in human leukaemia myeloid macrophages (2009), Eur. J. Pharmacol., 602, 262-267.
[Jen 2009] Jen, C.Y.; Lin, C.Y.; Leu, S.F.; Huang, B.M. Cordycepin induced MA-10 mouse Leydig tumor cell apoptosis through caspase-9 pathway (2009), Evid. Based. Complement Alternat. Med., 2009, 1-10.
[Bogazzi 2009] Bogazzi, F.; Ultimieri, F.; Raggi, F.; Russo, D.; Lombardi, M.; Cosci, C.; Brogioni, S.; Gasperi, M.; Bartalena, L.; Martino, E. Reduced colonic apoptosis in mice overexpressing bovine growth hormone occurs through changes in several kinase pathways (2009), Growth Horm. IGF Res., 19, 432-441.
[Epple 2009] Epple, H.J.; Schneider, T.; Troeger, H.; Kunkel, D.; Allers, K.; Moos, V.; Amasheh, M.; Loddenkemper, C.; Fromm, M.; Zeitz, M.; Schulzke, J.D. Impairment of the intestinal barrier is evident in untreated but absent in suppressively treated HIV-infected patients (2009), Gut, 58, 220-227.
[Jeong 2009] Jeong, I.G.; Kim, S.H.; Jeon, H.G.; Kim, B.H.; Moon, K.C.; Lee, S.E.; Lee, E. Prognostic value of apoptosis-related markers in urothelial cancer of the upper urinary tract (2009), Hum. Pathol., 40, 668-677.
[Chen 2009a] Chen, N.; Gong, J.; Chen, X.; Meng, W.; Huang, Y.; Zhao, F.; Wang, L.; Zhou, Q. Caspases and inhibitor of apoptosis proteins in cutaneous and mucosal melanoma: expression profile and clinicopathologic significance (2009), Hum. Pathol., 40, 950-956.
[Jin 2009] Jin, D.; Ojcius, D.M.; Sun, D.; Dong, H.; Luo, Y.; Mao, Y.; Yan, J. Leptospira interrogans induces apoptosis in macrophages via caspase-8- and caspase-3-dependent pathways (2009), Infect. Immun., 77, 799-809.
[Harikumar 2009] Harikumar, K.B.; Kuttan, G.; Kuttan, R. Phyllanthus amarus inhibits cell growth and induces apoptosis in Dalton's lymphoma ascites cells through activation of caspase 3 and down regulation of bcl-2 (2009), Integr. Cancer Ther., 8, 190-194.
[Parish 2009] Parish, S.T.; Wu, J.E.; Effros, R.B. Modulation of T lymphocyte replicative senescence via TNF-{alpha} inhibition: role of caspase-3 (2009), J. Immunol., 182, 4237-4243.
[Kalm 2009] Kalm, M.; Lannering, B.; Bjoerk-Eriksson, T.; Blomgren, K. Irradiation-induced loss of microglia in the young brain (2009), J. Neuroimmunol., 206, 70-75.
[Shimmyo 2008] Shimmyo, Y.; Kihara, T.; Akaike, A.; Niidome, T.; Sugimoto, H. Three distinct neuroprotective functions of myricetin against glutamate-induced neuronal cell death: involvement of direct inhibition of caspase-3 (2008), J. Neurosci. Res., 86, 1836-1845.
[Camelo 2009] Camelo, S.; Lajavardi, L.; Bochot, A.; Goldenberg, B.; Naud, M.C.; Brunel, N.; Lescure, B.; Klein, C.; Fattal, E.; Behar-Cohen, F.; de Kozak, Y. Protective effect of intravitreal injection of vasoactive intestinal peptide-loaded liposomes on experimental autoimmune uveoretinitis (2009), J. Ocul. Pharmacol. Ther., 25, 9-21.
[Amantini 2008] Amantini, C.; Mosca, M.; Lucciarini, R.; Perfumi, M.C.; Santoni, G. Thiorphan-induced survival and proliferation of rat thymocytes by activation of Akt/survivin pathway and inhibition of caspase-3 activity (2008), J. Pharmacol. Exp. Ther., 327, 215-225.
[Caballero 2009] Caballero, B.; Vega-Naredo, I.; Sierra, V.; Huidobro-Fernandez, C.; Soria-Valles, C.; De Gonzalo-Calvo, D.; Tolivia, D.; Pallas, M.; Camins, A.; Rodriguez-Colunga, M.J.; Coto-Montes, A. Melatonin alters cell death processes in response to age-related oxidative stress in the brain of senescence-accelerated mice (2009), J. Pineal Res., 46, 106-114.
[Gupta 2009] Gupta, S.; Agrawal, S.; Gollapudi, S. Differential effect of human herpesvirus 6A on cell division and apoptosis among naive and central and effector memory CD4+ and CD8+ T-cell subsets (2009), J. Virol., 83, 5442-5450.
[Park 2008] Park, M.J.; Kwon, H.Y.; Lee, E.O.; Lee, H.J.; Ahn, K.S.; Kim, M.O.; Kim, C.H.; Ahn, K.S.; Kim, S.H. DMNQ-S17 inhibits constitutive NF-kappaB activation leading to induction of apoptosis through the activation of caspase-3 in human myeloid leukemia U937 cells (2008), Life Sci., 83, 460-467.
[Sun 2009] Sun, M.; Zhao, Y.; Gu, Y.; Xu, C. Inhibition of nNOS reduces ischemic cell death through down-regulating calpain and caspase-3 after experimental stroke (2009), Neurochem. Int., 54, 339-346.
[Du 2009] Du, Y.; Li, C.; Hu, W.W.; Song, Y.J.; Zhang, G.Y. Neuroprotection of preconditioning against ischemic brain injury in rat hippocampus through inhibition of the assembly of GluR6-PSD95-mixed lineage kinase 3 signaling module via nuclear and non-nuclear pathways (2009), Neuroscience, 161, 370-380.
[Chen 2009b] Chen, Y.W.; Lin, G.J.; Chia, W.T.; Lin, C.K.; Chuang, Y.P.; Sytwu, H.K. Triptolide exerts anti-tumor effect on oral cancer and KB cells in vitro and in vivo (2009), Oral Oncol., 45, 562-568.
[Azuma 2009] Azuma, H.; Yoshida, Y.; Paul, D.; Shinoda, S.; Tsukube, H.; Nagasaki, T. Cytochrome c-binding "proteo-dendrimers" as new types of apoptosis inhibitors working in HeLa cell systems (2009), Org. Biomol. Chem., 7, 1700-1704.
[Bae 2009] Bae, K.H.; Moon, C.W.; Lee, Y.; Park, T.G. Intracellular delivery of heparin complexed with chitosan-g-poly(ethylene glycol) for inducing apoptosis (2009), Pharm. Res., 26, 93-100.
[Bhutia 2009] Bhutia, S.K.; Mallick, S.K.; Maiti, S.; Maiti, T.K. Inhibitory effect of Abrus abrin-derived peptide fraction against Daltons lymphoma ascites model (2009), Phytomedicine, 16, 377-385.
[Stegh 2008] Stegh, A.H.; Kesari, S.; Mahoney, J.E.; Jenq, H.T.; Forloney, K.L.; Protopopov, A.; Louis, D.N.; Chin, L.; DePinho, R.A. Bcl2L12-mediated inhibition of effector caspase-3 and caspase-7 via distinct mechanisms in glioblastoma (2008), Proc. Natl. Acad. Sci. USA, 105, 10703-10708.
[Li 2008] Li, C.; Wu, Z.; Liu, M.; Pazgier, M.; Lu, W. Chemically synthesized human survivin does not inhibit caspase-3 (2008), Protein Sci., 17, 1624-1629.
[Guerleyen 2009] Guerleyen, H.; Christiansen, H.; Tello, K.; Dudas, J.; Hermann, R.M.; Rave-Fraenk, M.; Hess, C.F.; Ramadori, G.; Saile, B. Irradiation leads to sensitization of hepatocytes to TNF-alpha-mediated apoptosis by upregulation of IkappaB expression (2009), Radiat. Environ. Biophys., 48, 85-94.
[Teschendorf 2008] Teschendorf, P.; Vogel, P.; Wippel, A.; Krumnikl, J.J.; Spoehr, F.; Boettiger, B.W.; Popp, E. The effect of intracerebroventricular application of the caspase-3 inhibitor zDEVD-FMK on neurological outcome and neuronal cell death after global cerebral ischaemia due to cardiac arrest in rats (2008), Resuscitation, 78, 85-91.
[Chang 2010] Chang, C.H.; Chen, C.Y.; Chiou, J.Y.; Peng, R.Y.; Peng, C.H. Astaxanthine secured apoptotic death of PC12 cells induced by beta-amyloid peptide 25-35: its molecular action targets (2010), J. Med. Food, 13, 548-556.
[Chopra 2010] Chopra, K.; Tiwari, V.; Arora, V.; Kuhad, A. Sesamol suppresses neuro-inflammatory cascade in experimental model of diabetic neuropathy (2010), J. Pain, 11, 950-957.
[Bagchi 2010] Bagchi, P.; Dutta, D.; Chattopadhyay, S.; Mukherjee, A.; Halder, U.C.; Sarkar, S.; Kobayashi, N.; Komoto, S.; Taniguchi, K.; Chawla-Sarkar, M. Rotavirus nonstructural protein 1 suppresses virus-induced cellular apoptosis to acilitate viral growth by activating the cell survival pathways during early stages of infection (2010), J. Virol., 84, 6834-6845.
[Chok 2010] Chok, M.K.; Conti, M.; Almolki, A.; Ferlicot, S.; Loric, S.; Duerrbach, A.; Benoit, G.; Droupy, S.; Eschwege, P. Renoprotective potency of amifostine in rat renal ischaemia-reperfusion (2010), Nephrol. Dial. Transplant., 25, 3845-3851.
[Fujikawa 2010] Fujikawa, D.G.; Zhao, S.; Ke, X.; Shinmei, S.S.; Allen, S.G. Mild as well as severe insults produce necrotic, not apoptotic, cells: evidence from 60-min seizures (2010), Neurosci. Lett., 469, 333-337.
[Botia 2010] Botia, B.; Jolivel, V.; Burel, D.; Le Joncour, V.; Roy, V.; Naassila, M.; Benard, M.; Fournier, A.; Vaudry, H.; Vaudry, D. Neuroprotective Effects of PACAP Against Ethanol-Induced Toxicity in the Developing Rat Cerebellum (2010), Neurotox. Res., 19, 423-434.
[Glazer 2010] Glazer, E.S.; Kaluarachchi, W.D.; Massey, K.L.; Zhu, C.; Curley, S.A. Bioengineered arginase I increases caspase-3 expression of hepatocellular and pancreatic carcinoma cells despite induction of argininosuccinate synthetase-1 (2010), Surgery, 148, 310-318.
[Fan 2010] Fan, L.L.; Sun, G.P.; Wei, W.; Wang, Z.G.; Ge, L.; Fu, W.Z.; Wang, H. Melatonin and doxorubicin synergistically induce cell apoptosis in human hepatoma cell lines (2010), World J. Gastroenterol., 16, 1473-1481.
[Wang 2010a] Wang, Z.; Watt, W.; Brooks, N.A.; Harris, M.S.; Urban, J.; Boatman, D.; McMillan, M.; Kahn, M.; Heinrikson, R.L.; Finzel, B.C.; Wittwer, A.J.; Blinn, J.; Kamtekar, S.; Tomasselli, A.G. Kinetic and structural characterization of caspase-3 and caspase-8 inhibition by a novel class of irreversible inhibitors (2010), Biochim. Biophys. Acta, 1804, 1817-1831.
[Jiang 2011] Jiang, Y.; Hansen, T.V. Isatin 1,2,3-triazoles as potent inhibitors against caspase-3 (2011), Bioorg. Med. Chem. Lett., 21, 1626-1629.
[Luo 2010] Luo, M.; Lu, Z.; Sun, H.; Yuan, K.; Zhang, Q.; Meng, S.; Wang, F.; Guo, H.; Ju, X.; Liu, Y.; Ye, T.; Lu, Z.; Zhai, Z. Nuclear entry of active caspase-3 is facilitated by its p3-recognition-based specific cleavage activity (2010), Cell Res., 20, 211-222.
[Wu 2011] Wu, Y.; Wang, D.; Wang, X.; Wang, Y.; Ren, F.; Chang, D.; Chang, Z.; Jia, B. Caspase 3 is activated through caspase 8 instead of caspase 9 during H2O2-induced apoptosis in HeLa cells (2011), Cell. Physiol. Biochem., 27, 539-546.
[Chen 2011] Chen, G.; Gao, H.; Tang, J.; Huang, Y.; Chen, Y.; Wang, Y.; Zhao, H.; Lin, H.; Xie, Q.; Hong, K.; Li, J.; Yao, X. Benzamides and quinazolines from a mangrove actinomycetes Streptomyces sp. (No. 061316) and their inhibiting caspase-3 catalytic activity in vitro (2011), Chem. Pharm. Bull., 59, 447-451.
[Edelmann 2011] Edelmann, B.; Bertsch, U.; Tchikov, V.; Winoto-Morbach, S.; Perrotta, C.; Jakob, M.; Adam-Klages, S.; Kabelitz, D.; Schuetze, S. Caspase-8 and caspase-7 sequentially mediate proteolytic activation of acid sphingomyelinase in TNF-R1 receptosomes (2011), EMBO J., 30, 379-394.
[Li 2011] Li, M.; Ding, Y.; Mu, Y.; Ao, J.; Chen, X. Molecular cloning and characterization of caspase-3 in large yellow croaker (Pseudosciaena crocea) (2011), Fish Shellfish Immunol., 30, 910-916.
[Wang 2010b] Wang, X.H.; Zhang, L.; Mitch, W.E.; LeDoux, J.M.; Hu, J.; Du, J. Caspase-3 cleaves specific 19 S proteasome subunits in skeletal muscle stimulating proteasome activity (2010), J. Biol. Chem., 285, 21249-21257.
[Nakatsumi 2010] Nakatsumi, H.; Yonehara, S. Identification of functional regions defining different activity in caspase-3 and caspase-7 within cells (2010), J. Biol. Chem., 285, 25418-25425.
[Du 2012] Du, R.H.; Cui, J.T.; Wang, T.; Zhang, A.H.; Tan, R.X. Trichothecin induces apoptosis of HepG2 cells via caspase-9 mediated activation of the mitochondrial death pathway (2012), Toxicon, 59, 143-150.
[Vickers 2014] Vickers, C.J.; Gonzalez-Paez, G.E.; Wolan, D.W. Discovery of a highly selective caspase-3 substrate for imaging live cells (2014), ACS Chem. Biol., 9, 2199-2203.
[Talebizadeh 2015] Talebizadeh, N.; Yu, Z.; Kronschlaeger, M.; Hallboeoek, F.; Soederberg, P. Specific spatial distribution of caspase-3 in normal lenses (2015), Acta Ophthalmol., 93, 289-292.
[Lee 2014] Lee, G.H.; Lee, E.J.; Hah, S.S. TAMRA- and Cy5-labeled probe for efficient kinetic characterization of caspase-3 (2014), Anal. Biochem., 446, 22-24.
[Kuboki 2015] Kuboki, M.; Ito, A.; Simizu, S.; Umezawa, K. Activation of apoptosis by caspase-3-dependent specific RelB cleavage in anticancer agent-treated cancer cells: involvement of positive feedback mechanism (2015), Biochem. Biophys. Res. Commun., 456, 810-814.
[Liu 2013] Liu, D.; Tian, Z.; Yan, Z.; Wu, L.; Ma, Y.; Wang, Q.; Liu, W.; Zhou, H.; Yang, C. Design, synthesis and evaluation of 1,2-benzisothiazol-3-one derivatives as potent caspase-3 inhibitors (2013), Bioorg. Med. Chem., 21, 2960-2967.
[Wu 2014] Wu, L.; Lu, M.; Yan, Z.; Tang, X.; Sun, B.; Liu, W.; Zhou, H.; Yang, C. 1,2-benzisothiazol-3-one derivatives as a novel class of small-molecule caspase-3 inhibitors (2014), Bioorg. Med. Chem., 22, 2416-2426.
[Li 2014] Li, Z.; Pan, Y.; Zhong, W.; Zhu, Y.; Zhao, Y.; Li, L.; Liu, W.; Zhou, H.; Yang, C. Synthesis and evaluation of N-acyl-substituted 1,2-benzisothiazol-3-one derivatives as caspase-3 inhibitors (2014), Bioorg. Med. Chem., 22, 6735-6745.
[Katao 2014] Katao, Y.; Shishido, M.; Inami, K.; Matsumoto, N.; Sawai, H. An inhibitory role for caspase-3 at the late stage of RANKL-induced osteoclast differentiation in RAW264 cells and mouse bone marrow macrophages (2014), Cell Biol. Int., 38, 723-728.
[Vickers 2013] Vickers, C.J.; Gonzalez-Paez, G.E.; Wolan, D.W. Selective detection and inhibition of active caspase-3 in cells with optimized peptides (2013), J. Am. Chem. Soc., 135, 12869-12876.
[Yun 2014] Yun, N.; Lee, Y.M.; Kim, C.; Shibayama, H.; Tanimura, A.; Hamanaka, Y.; Kanakura, Y.; Park, I.S.; Jo, A.; Shin, J.H.; Ju, C.; Kim, W.K.; Oh, Y.J. Anamorsin, a novel caspase-3 substrate in neurodegeneration (2014), J. Biol. Chem., 289, 22183-22195.
[Samiulla 2012] Samiulla, D.S.; Naidu, A.; Rao, G.V.; Ramachandra, M. Discovery of indole tetrafluorophenoxymethylketone-based potent novel small molecule inhibitors of caspase-3 (2012), Org. Med. Chem. Lett., 2, 27.
[Fernandez 2015] Fernandez, M.B.; Daleo, G.R.; Guevara, M.G. Isolation and characterization of a Solanum tuberosum subtilisin-like protein with caspase-3 activity (StSBTc-3) (2015), Plant Physiol. Biochem., 86, 137-146.
[Eda 2019] Eda, S.R.; Veeramachaneni, G.K.; Bondili, J.S.; Jinka, R. Screening of caspase-3 inhibitors from natural molecule database using e-pharmacophore and docking studies (2019), Bioinformation, 15, 240-245 .
[Sandhu 2017] Sandhu, P.; Naeem, M.M.; Lu, C.; Kumarathasan, P.; Gomes, J.; Basak, A. Ser422 phosphorylation blocks human Tau cleavage by caspase-3 Biochemical implications to Alzheimers Disease (2017), Bioorg. Med. Chem. Lett., 27, 642-652 .
[Xu 2016] Xu, J.; Jiang, S.; Li, Y.; Li, M.; Cheng, Q.; Zhao, D.; Yang, B.; Jia, Z.; Wang, L.; Song, L. Caspase-3 serves as an intracellular immune receptor specific for lipopolysaccharide in oyster Crassostrea gigas (2016), Dev. Comp. Immunol., 61, 1-12 .
[Sun 2017] Sun, S.; Xuan, F.; Fu, H.; Zhu, J.; Ge, X.; Wu, X. Molecular cloning, characterization and expression analysis of caspase-3 from the oriental river prawn, Macrobrachium nipponense when exposed to acute hypoxia and reoxygenation (2017), Fish Shellfish Immunol., 62, 291-302 .
[Lin 2017] Lin, B.; Zhu, M.; Wang, W.; Li, W.; Dong, X.; Chen, Y.; Lu, Y.; Guo, J.; Li, M. Structural basis for alpha fetoprotein-mediated inhibition of caspase-3 activity in hepatocellular carcinoma cells (2017), Int. J. Cancer, 141, 1413-1421 .
[Tavari 2016] Tavari, M.; Malan, S.; Joubert, J. Design, synthesis, biological evaluation and docking studies of sulfonyl isatin derivatives as monoamine oxidase and caspase-3 inhibitors (2016), MedChemComm, 7, 1628-1639 .
[Van Kersavond 2019] Van Kersavond, T.; Konopatzki, R.; Chakrabarty, S.; Blank-Landeshammer, B.; Sickmann, A.; Verhelst, S.H.L. Short peptides with uncleavable peptide bond mimetics as photoactivatable caspase-3 inhibitors (2019), Molecules, 24, E206 .
[Perez-Lopez 2016] Perez-Lopez, A.M.; Soria-Gila, M.L.; Marsden, E.R.; Lilienkampf, A.; Bradley, M. Fluorogenic substrates for in situ monitoring of caspase-3 activity in live cells (2016), PLoS ONE, 11, e0153209 .
[Dick 2015] Dick, S.A.; Chang, N.C.; Dumont, N.A.; Bell, R.A.; Putinski, C.; Kawabe, Y.; Litchfield, D.W.; Rudnicki, M.A.; Megeney, L.A. Caspase 3 cleavage of Pax7 inhibits self-renewal of satellite cells (2015), Proc. Natl. Acad. Sci. USA, 112, E5246-E5252 .
[Smart 2017] Smart, A.D.; Pache, R.A.; Thomsen, N.D.; Kortemme, T.; Davis, G.W.; Wells, J.A. Engineering a light-activated caspase-3 for precise ablation of neurons in vivo (2017), Proc. Natl. Acad. Sci. USA, 114, E8174-E8183 .